Category: cAMP
Organism: Homo sapiens
Source: UniProt keyword, keyword

Members (37):
1. CNBD2, CNGA1, CNGA2, CNGA4, CNGB1, HCN1, HCN2, HCN3, HCN4, PDE10A, PDE11A, PDE1A, PDE1B, PDE1C, PDE2A, PDE3A, PDE3B, PDE4A, PDE4B, PDE4C, PDE4D, PDE7A, PDE7B, PDE8A, PDE8B, POPDC1, POPDC3, PRKACA, PRKACB, PRKACG, PRKAR1A, PRKAR1B, PRKAR2A, PRKAR2B, PRKX, RAPGEF3, RAPGEF4